Cholesterol, Dietary
Danio rerio, Comparative Toxicogenomics Database, MeSH D002791

Effects on cell and tissue processes:
- [[acetochlor co-treated with Cholesterol, Dietary] affects lipid biosynthetic process] which results in increased abundance of Lipids, in Embryo, Nonmammalian, Torso, Head, Blood Vessels (PMID 39240656)
